Pathway figure: Microarray analysis results obtained from the anti-tumour studies of oil palm phenolics (OPP)
Paper: Positive outcomes of oil palm phenolics on degenerative diseases in animal models. Ravigadevi Sambanthamurthi, et al. Br J Nutr. 2011 Dec 14;106(11):1664-1675. PMC4179496, F3
Candidate Homo sapiens genes, from OCR of the figure and alias matching: GNAT3, GNAI1, AR, GNAI3, GNAI2, GNAZ, GNAO1, MAN2C1, GNAT2, GNAT1

Caption: Microarray analysis results obtained from the anti-tumour studies of oil palm phenolics (OPP). (a) Genes differentially expressed in the tumour cell cycle pathway as indicated by the GenMAPP analysis indicate cytostatic effects of OPP (Illumina custom error model P< 0·05, n 3–4). The figure is adapted from KEGG and maintained by GenMAPP.org. (b) Gene expression fold changes of two cell-cycle genes as determined by microarray and real-time quantitative RT-PCR experiments were comparable, thus validating the microarray results obtained. (c) Genes down-regulated in the Stat3 and Cxcl12 network generated by the Ingenuity Pathways Analysis software indicate possible anti-invasiveness and anti-metastatic potential of OPP. , Microarray; , real-time quantitative RT-PCR. ORC, origin recognition complex; MCM, mini-chromosome maintenance; MAPK, mitogen-activated protein kinase; SCF, Skp1/Cul1/F-box complex; ARF, alternative reading frame; APC/C, anaphase-promoting complex/cyclosome; MEN, mitotic exit network; CT, cancer-tumours.
